Deoxyribose-phosphate aldolase (gene DEOC, UniProt B9E8I5, HMDBP12295); also called DERA, 2-deoxy-D-ribose 5-phosphate aldolase, Phosphodeoxyriboaldolase, Deoxyriboaldolase

Organism: Macrococcoides caseolyticum JCSC5402
EC: 4.1.2.4
Specific function: Catalyzes a reversible aldol reaction between acetaldehyde and D-glyceraldehyde 3-phosphate to generate 2-deoxy-D-ribose 5-phosphate.
Domains: DeoC (PF01791)

Pathways
2-deoxy-D-ribose 1-phosphate degradation; pentose phosphate pathway

Associated metabolites
2-Deoxy-D-ribose

Gene Ontology
Biological process: carbohydrate catabolic process; deoxyribonucleotide catabolic process; deoxyribose phosphate catabolic process
Cellular component: cytoplasm
Molecular function: deoxyribose-phosphate aldolase activity

References
PMID 19074389